DDB1
Type: protein
Organism: Homo sapiens
Identifier: Q16531
Protein name: DNA damage-binding protein 1

Curated causal relations that act on it:
- UVB radiation (stimulus) up-regulates DDB1 (indirect).
  Evidence (PMID 24086042): GG-NER is initiated by the GG-NER specific factor XPC-RAD23B, in some cases with the help of UV-DDB (UV-damaged DNA-binding protein).
- SIRT7 (NAD-dependent protein deacetylase sirtuin-7) down-regulates the activity of DDB1 by deacetylation.
  Evidence (PMID 28886238): Here, we show that DDB1 is acetylated and acetylation promotes DDB1 binding to CUL4. We also identify nucleolar sirtuin 7 (SIRT7) as a major deacetylase that negatively regulates DDB1-CUL4 interaction.